MNXR161639: Phospholipid: diacylglycerol acyltransferase (14:0/20:5(5Z,8Z,11Z,14Z,17Z)/20:5(5Z,8Z,11Z,14Z,17Z))

Reaction: 1,2-Diacyl-sn-glycerol(14:0/20:5(5Z,8Z,11Z,14Z,17Z)) + Phosphatidylethanolamine(18:1(9Z)/20:5(5Z,8Z,11Z,14Z,17Z)) = Triacylglycerol (14:0/20:5(5Z,8Z,11Z,14Z,17Z)/20:5(5Z,8Z,11Z,14Z,17Z)) + 1-Oleoylglycerophosphoethanolamine (Delta 9)
Not balanced or not checked.
Compounds:
- 1,2-Diacyl-sn-glycerol(14:0/20:5(5Z,8Z,11Z,14Z,17Z)) (MNXM1091508; biggM:12dgr140205n3)
- Phosphatidylethanolamine(18:1(9Z)/20:5(5Z,8Z,11Z,14Z,17Z)) (MNXM1093883; biggM:pe1819Z205n3)
- Triacylglycerol (14:0/20:5(5Z,8Z,11Z,14Z,17Z)/20:5(5Z,8Z,11Z,14Z,17Z)) (MNXM1094169; biggM:tag140205n3205n3)
- 1-Oleoylglycerophosphoethanolamine (Delta 9) (MNXM9584; biggM:peole_hs), C23H46NO7P, charge 0, SMILES CCCCCCCC/C=C/CCCCCCCC(=O)OCC(O)COP(=O)(O)OCCN

The same reaction in each source database:
- BiGG PLDAGAT_MYRS_EPA_EPA_PE_13_c (Phospholipid: diacylglycerol acyltransferase (14:0/20:5(5Z,8Z,11Z,14Z,17Z)/20:5(5Z,8Z,11Z,14Z,17Z))): 1-Acyl-sn-glycero-3-phosphoethanolamine (n-C18:1) + Triacylglycerol (14:0/20:5(5Z,8Z,11Z,14Z,17Z)/20:5(5Z,8Z,11Z,14Z,17Z)) = 1,2-Diacyl-sn-glycerol(14:0/20:5(5Z,8Z,11Z,14Z,17Z)) + Phosphatidylethanolamine(18:1(9Z)/20:5(5Z,8Z,11Z,14Z,17Z))
